One subsystem of Swainston2016 - Reconstruction of human metabolic network (Recon 2.2) (BioModels MODEL1603150001), a genome-scale metabolic model of Homo sapiens: 76 reactions and 42 genes.

1. 5alpha-Dihydrotestosterone sulfotransferase, EC 2.8.2.2
   3'-phosphonato-5'-adenylyl sulfate(4-) + 17beta-hydroxy-5alpha-androstan-3-one → H+ + adenosine 3',5'-bismonophosphate(4-) + 5alpha-Dihydrotestosterone sulfate  (cytoplasm)
   Genes: SULT1A3 or SULT2A1
   Evidence: PMID 1588921, 16399349

2. 11-beta-hydroxysteroid dehydrogenase type 1, EC 1.1.1.146
   H+ + NADPH(4-) + cortisone ⇌ NADP(3-) + cortisol  (endoplasmic reticulum)
   Genes: HSD11B1
   Evidence: PMID 11673786, 15466942, 7859916

3. 11-beta-hydroxysteroid dehydrogenase type 2, EC 1.1.1.146
   H+ + NADH(2-) + cortisone ⇌ NAD(1-) + cortisol  (endoplasmic reticulum)
   Genes: HSD11B2
   Evidence: PMID 11673786, 15466942, 7859916

4. RE2768
   H+ + NADPH(4-) + cortisol → acetaldehyde + H2O + NADP(3-) + 11beta-hydroxyandrost-4-ene-3,17-dione  (endoplasmic reticulum)
   Genes: CYP1B1 and POR
   Evidence: PMID 10049998

5. 3 alpha-hydroxysteroid dehydrogenase (type 3), EC 1.1.1.225
   H+ + NADPH(4-) + 5alpha-androstane-3,17-dione ⇌ androsterone + NADP(3-)  (endoplasmic reticulum)
   Genes: AKR1C4
   Evidence: PMID 14643063, 7650035
   Note: Microsomal rxn see PMID: 14643063 substrate specificity still not clear (nad vs nadp) NJ

6. 17-beta-hydroxysteroid dehydrogenase (type 7), EC 1.1.1.62
   1.5 dioxygen + androsterone + H+ + NADPH(4-) → 2 H2O + NADP(3-) + 16alpha-hydroxydehydroepiandrosterone  (endoplasmic reticulum)
   Genes: HSD17B7
   Evidence: PMID 14643063
   Note: see PMID: 14643063 inferred use of O2 for oxidation - biochemical details have not yet been experimentally elucidated NJ

7. 3 beta-hydroxysteroid dehydrogenase type 1
   H+ + NADH(2-) + 16alpha-hydroxydehydroepiandrosterone → H2O + NAD(1-) + 5alpha-androstane-3,17-dione  (endoplasmic reticulum)
   Genes: HSD3B2
   Evidence: PMID 14643063, 11384872
   Note: see PMID: 14643063 specific cofactors/etc have not yet been determined - largely inferred NJ

8. 3 alpha-hydroxysteroid dehydrogenase (type 3), EC 1.1.1.225
   H+ + NADH(2-) + 5alpha-androstane-3,17-dione ⇌ androsterone + NAD(1-)  (endoplasmic reticulum)
   Genes: AKR1C4
   Evidence: PMID 14643063, 7650035
   Note: Microsomal rxn see PMID: 14643063 substrate specificity still not clear (nad vs nadp) NJ

9. UDP-glucuronosyltransferase 1-10 precursor, microsomal, EC 2.4.1.17
   androsterone + UDP-alpha-D-glucuronate(3-) → androsterone 3-glucosiduronic acid + UDP(3-)  (endoplasmic reticulum)
   Genes: UGT1A10 or UGT1A8 or UGT2B17 or UGT2B7 or UGT2B28
   Evidence: PMID 11300766, 14643063, 15117964, 9295054

10. UDP-glucuronosyltransferase 1-10 precursor, microsomal, EC 2.4.1.17
   bilirubin(2-) + 2 H+ + UDP-alpha-D-glucuronate(3-) ⇌ mono(glucosyluronic acid)bilirubin(2-) + UDP(3-)  (endoplasmic reticulum)
   Genes: UGT1A8
   Evidence: PMID 7945246
   Note: bil is taken up by cell - made reversible (actual measurements of deltaG/reversibility not described in literature currently) NJ. rate of estradiol (alpha and beta) glucuronidation by human bilirubin UGT quantified

11. 3 beta-hydroxysteroid dehydrogenase/delta 5-->4-isomerase type I, EC 5.3.3.1
   NAD(1-) + pregnenolone → H+ + NADH(2-) + progesterone  (endoplasmic reticulum)
   Genes: HSD3B2
   Evidence: PMID 16023337
   Note: progesterone prduction measured after the incubation of human granulosa cells with pregnenolone

12. 17-beta-hydroxysteroid dehydrogenase, EC 1.1.1.62
   H+ + NADH(2-) + androst-4-ene-3,17-dione → NAD(1-) + testosterone  (endoplasmic reticulum)
   Genes: HSD17B2
   Evidence: PMID 8099587
   Note: microsomal NAD as cofactor HSD type 2 recheck/confirm comparmentalization - type 1: cytosol, types 2,3: microsomes NJ

13. 3 beta-hydroxysteroid dehydrogenase/delta 5-->4-isomerase type I, EC 5.3.3.1
   NAD(1-) + dehydroepiandrosterone → H+ + NADH(2-) + androst-4-ene-3,17-dione  (endoplasmic reticulum)
   Genes: HSD3B2
   Evidence: PMID 12832414
   Note: kinetic studies done with recombinant human cDNA transfected into baculovirus

14. aromatase, EC 1.14.14.1
   2 dioxygen + NADPH(4-) + androst-4-ene-3,17-dione → 2 H2O + NADP(3-) + Estrone cytosol + formate  (endoplasmic reticulum)
   Genes: CYP19A1
   Evidence: PMID 16322257
   Note: Kinetic parameters determined for wild type aromatase and allozymes with tritiated androstenedione as substrate

15. testicular 17-beta-hydroxysteroid dehydrogenase, EC 1.1.1.62
   H+ + NADPH(4-) + Estrone cytosol → NADP(3-) + 17beta-estradiol  (endoplasmic reticulum)
   Genes: HSD17B7
   Evidence: PMID 12732193
   Note: Recombinant cDNA from human granulosa cells were purified and used in an enzyme assay, Km and Kcat values quantified

16. cytochrome P450 1B1, EC 1.14.14.1
   dioxygen + H+ + NADPH(4-) + 17beta-estradiol → H2O + NADP(3-) + 4,17 dihydroxy estradiol  (endoplasmic reticulum)
   Evidence: PMID 15579107, 8910454
   Note: _4 hydroxylation of 17 beta estradiol NJ

17. UDP-glucuronosyltransferase 1-10 precursor, microsomal, EC 2.4.1.17
   17beta-estradiol + UDP-alpha-D-glucuronate(3-) → 17beta-estradiol 3-glucosiduronic acid + UDP(3-)  (endoplasmic reticulum)
   Genes: UGT1A10 or UGT1A8
   Evidence: PMID 15117964, 9295054

18. 17-beta-hydroxysteroid dehydrogenase, EC 1.1.1.62
   H+ + NADH(2-) + Estrone cytosol → NAD(1-) + 17beta-estradiol  (endoplasmic reticulum)
   Genes: HSD17B2
   Evidence: PMID 8099587
   Note: microsomal NAD as cofactor HSD type 2 recheck/confirm comparmentalization - type 1: cytosol, types 2,3: microsomes NJ

19. 3 beta-hydroxysteroid dehydrogenase/delta 5-->4-isomerase type I, EC 5.3.3.1
   NAD(1-) + 17alpha-hydroxypregnenolone → H+ + NADH(2-) + 17alpha-hydroxyprogesterone  (endoplasmic reticulum)
   Genes: HSD3B2
   Evidence: PMID 12205101
   Note: Human 3betaHSD type1 recombinantly expressed in baculovirus, kinetic parameters determined using 17alpha-hydroxypregnenolone as substrate and isomerase activity quantified with dehydroepiandrosterone as substrate

20. Cytochrome P450 17A1, EC 1.14.99.9
   0.5 dioxygen + H+ + NADPH(4-) + 17alpha-hydroxyprogesterone → acetaldehyde + H2O + NADP(3-) + androst-4-ene-3,17-dione  (endoplasmic reticulum)
   Genes: CYP1B1 and POR
   Evidence: PMID 12915666
   Note: ER noted in locuslink ref - RETURN AND CHECK AFTER DEEPER LIT SEARCH NJ. Kinetic parameters quantified using microsomal proteins from fetal testicular tissue with tritiated hydroxy-progesterone as substrate

21. 3-oxo-5-alpha-steroid 4-dehydrogenase, EC 1.3.99.5
   H+ + NADPH(4-) + androst-4-ene-3,17-dione → NADP(3-) + 5alpha-androstane-3,17-dione  (endoplasmic reticulum)
   Genes: SRD5A1 or SRD5A2
   Evidence: PMID 14643063
   Note: see PMID: 14643063 there are actually two types, but the difference between them lies in optimal pH function - grouped as one reaction at his point to eliminate redundancy. NADP known to be cofactor NJ

22. testicular 17-beta-hydroxysteroid dehydrogenase, EC 1.1.1.62
   H+ + NADPH(4-) + androst-4-ene-3,17-dione → NADP(3-) + testosterone  (endoplasmic reticulum)
   Genes: HSD17B3
   Evidence: PMID 12429500
   Note: Human kidney cell line used and Km/Vmax quantified

23. aromatase, EC 1.14.14.1
   2 dioxygen + NADPH(4-) + testosterone → 2 H2O + NADP(3-) + 17beta-estradiol + formate  (endoplasmic reticulum)
   Genes: CYP19A1
   Evidence: PMID 2208160
   Note: human aromatase cDNA transfected cell lines used and kinetic properties described with tritiated androstenedione as substrate

24. cytochrome p450 P450 3A43, EC 1.14.14.1
   dioxygen + H+ + NADPH(4-) + testosterone → H2O + NADP(3-) + 19-hydroxytestosterone  (endoplasmic reticulum)
   Genes: CYP3A43
   Evidence: PMID 15579107
   Note: omega hydroxylation of testosterone NJ

25. cytochrome p450 P450 3A7
   dioxygen + H+ + NADPH(4-) + testosterone → 6beta-hydroxytestosterone + H2O + NADP(3-)  (endoplasmic reticulum)
   Genes: CYP3A7
   Evidence: PMID 15579107, 2722762
   Note: _3 beta hydroxylation of testosterone NJ

26. 3-oxo-5-alpha-steroid 4-dehydrogenase, EC 1.3.99.5
   H+ + NADPH(4-) + testosterone → 17beta-hydroxy-5alpha-androstan-3-one + NADP(3-)  (endoplasmic reticulum)
   Genes: SRD5A1 or SRD5A2
   Evidence: PMID 2339109
   Note: there are actually two types, but the difference between them lies in optimal pH function - grouped as one reaction at his point to eliminate redundancy. NADP known to be cofactor NJ. human 5alpha-HSD activity determined in transfected COS cells using C-14 labelled testosterone as substrate

27. UDP-glucuronosyltransferase 1-10 precursor, microsomal, EC 2.4.1.17
   17beta-hydroxy-5alpha-androstan-3-one + UDP-alpha-D-glucuronate(3-) → 5alpha-Dihydrotestosterone glucuronide + UDP(3-)  (endoplasmic reticulum)
   Genes: UGT2B28
   Evidence: PMID 11300766

28. UDP-glucuronosyltransferase 1-10 precursor, microsomal, EC 2.4.1.17
   testosterone + UDP-alpha-D-glucuronate(3-) → UDP(3-) + testosterone 17-glucosiduronic acid  (endoplasmic reticulum)
   Genes: UGT1A10 or UGT1A8 or UGT2B28
   Evidence: PMID 11300766, 15117964, 9295054

29. Steroid 21-hydroxylase, EC 1.14.99.10
   dioxygen + H+ + NADPH(4-) + 17alpha-hydroxyprogesterone → 11-deoxycortisol + H2O + NADP(3-)  (endoplasmic reticulum)
   Genes: CYP21A2
   Evidence: PMID 16541276, 18381579, 18381580
   Note: aka CYP21B NJ. human cyp21a2 kinetic activity characterised in transfected cos-1 cells with tritiated hydroxy-progesterone and progesterone as substrates

30. RE1096
   dioxygen + NADPH(4-) + 17alpha-hydroxyprogesterone → H2O + NADP(3-) + androst-4-ene-3,17-dione + acetate  (endoplasmic reticulum)
   Genes: CYP17A1
   Evidence: PMID 10049998, 7578007

31. UDP-glucuronosyltransferase 1-10 precursor, microsomal, EC 2.4.1.17
   Estrone cytosol + UDP-alpha-D-glucuronate(3-) → Estrone glucuronide + UDP(3-)  (endoplasmic reticulum)
   Genes: UGT1A10 or UGT1A8
   Evidence: PMID 15117964, 9295054

32. Cytochrome P450 17A1, EC 1.14.99.9
   dioxygen + H+ + NADPH(4-) + progesterone → H2O + NADP(3-) + 17alpha-hydroxyprogesterone  (endoplasmic reticulum)
   Genes: CYP17A1
   Evidence: PMID 7893148
   Note: ER inferred from lit ref - RETURN AND CHECK AFTER DEEPER LIT SEARCH NJ. Kinetic studies conducted with recombinant e.coli transfected with human p450c17 with progesterone used as substrate and 17alpha-hydroxyprogesterone formation quantified

33. Steroid 21-hydroxylase, EC 1.14.99.10
   dioxygen + H+ + NADPH(4-) + progesterone → 11-deoxycorticosterone + H2O + NADP(3-)  (endoplasmic reticulum)
   Genes: CYP21A2
   Evidence: PMID 16541276, 18381579, 18381580
   Note: aka CYP21B NJ. human cyp21a2 kinetic activity characterised in transfected cos-1 cells with tritiated hydroxy-progesterone and progesterone as substrates

34. 3 beta-hydroxysteroid dehydrogenase type 1
   H+ + NADPH(4-) + 16alpha-hydroxydehydroepiandrosterone → H2O + NADP(3-) + 5alpha-androstane-3,17-dione  (endoplasmic reticulum)
   Genes: HSD3B2
   Evidence: PMID 14643063, 11384872
   Note: see PMID: 14643063 specific cofactors/etc have not yet been determined - largely inferred NJ

35. Cytochrome P450 11A1, mitochondrial [Precursor], EC 1.14.15.67
   H+ + NADPH(4-) + 2 dioxygen + cholesterol → 2 H2O + NADP(3-) + 4-methylpentanal + pregnenolone  (mitochondrion)
   Genes: CYP11A1
   Evidence: PMID 16232916
   Note: reaction sequence mx steps, grouped into single reaction uses adrenal ferredoxin NJ

36. Steroid 11-beta-hydroxylase, EC 1.14.15.4
   11-deoxycorticosterone + H+ + NADPH(4-) + dioxygen → H2O + NADP(3-) + corticosterone  (mitochondrion)
   Genes: CYP11B1
   Evidence: PMID 1741400
   Note: Characterization of cyp11b1 activity in transfected cos-7 cells using 11-deoxycorticosterone (DOC) as substrate and corticosterone formation quantifed by HPLC

37. Steroid 11-beta-hydroxylase, EC 1.14.15.4
   11-deoxycortisol + H+ + NADPH(4-) + dioxygen → H2O + NADP(3-) + cortisol  (mitochondrion)
   Genes: CYP11B1
   Evidence: PMID 15755848, 1741400
   Note: both PMID's refer to enzymatic data being characterised in transfected (with human cyp11b1) cos-7 cells for the conversion of 11-deoxycortisol to cortisol

38. RE2768
   H+ + 2 NADPH(4-) + dioxygen + cortisol → 2 H2O + 2 NADP(3-) + acetate + 11beta-hydroxyandrost-4-ene-3,17-dione  (mitochondrion)
   Evidence: PMID 10049998

39. Steroid 11-beta-hydroxylase, EC 1.14.15.4
   11-deoxycorticosterone + H+ + NADPH(4-) + 2 dioxygen → 2 H2O + NADP(3-) + aldosterone  (mitochondrion)
   Genes: CYP11B2
   Evidence: PMID 1741400
   Note: Characterization of cyp11b1 activity in transfected cos-7 cells using 11-deoxycorticosterone (DOC) as substrate and quantifying aldosterone production by HPLC

40. Steryl-sulfatase, EC 3.1.6.2
   H2O + dehydroepiandrosterone sulfate(1-) → H+ + dehydroepiandrosterone + sulfate  (endoplasmic reticulum)
   Genes: STS
   Evidence: PMID 2668275, 6957717

41. RE1099, EC 3.1.6.2
   H2O + 17alpha-hydroxypregnenolone sulfate ⇌ H+ + 17alpha-hydroxypregnenolone + sulfate  (endoplasmic reticulum)
   Genes: STS
   Evidence: PMID 10049998, 1606923

42. Cytochrome P450 17A1, EC 1.14.99.9
   0.5 dioxygen + H+ + NADPH(4-) + 17alpha-hydroxypregnenolone → acetaldehyde + H2O + NADP(3-) + dehydroepiandrosterone  (endoplasmic reticulum)
   Genes: CYP1B1 and POR
   Evidence: PMID 12915666, 7893148
   Note: ER noted in locuslink ref - RETURN AND CHECK AFTER DEEPER LIT SEARCH NJ. PMID_12915666 quantifies kinetic parameters using microsomal proteins from fetal testicular tissue with tritiated hydroxy-pregnenolone as substrate

43. RE1134
   dioxygen + NADPH(4-) + 17alpha-hydroxypregnenolone → H2O + NADP(3-) + dehydroepiandrosterone + acetate  (endoplasmic reticulum)
   Genes: CYP17A1
   Evidence: PMID 10049998, 7578007

44. RE1100, EC 3.1.6.2
   H2O + cholesterol sulfate ⇌ H+ + cholesterol + sulfate  (endoplasmic reticulum)
   Genes: STS
   Evidence: PMID 10049998, 1606923

45. RE1135, EC 3.1.6.2
   H2O + pregnenolone sulfate ⇌ H+ + pregnenolone + sulfate  (endoplasmic reticulum)
   Genes: STS
   Evidence: PMID 10049998, 1606923

46. Cytochrome P450 17A1, EC 1.14.99.9
   dioxygen + H+ + NADPH(4-) + pregnenolone → H2O + NADP(3-) + 17alpha-hydroxypregnenolone  (endoplasmic reticulum)
   Genes: CYP17A1
   Evidence: PMID 7893148
   Note: cytosolic by default - RETURN AND CHECK AFTER DEEPER LIT SEARCH NJ. Kinetic studies conducted with recombinant e.coli transfected with human p450c17 with pregnenolone as substrate

47. Steryl-sulfatase, EC 3.1.6.2
   H2O + estrone 3-sulfate(1-) → H+ + Estrone cytosol + sulfate  (endoplasmic reticulum)
   Genes: STS
   Evidence: PMID 2668275, 6957717

48. testosterone sulfotransferase, EC 2.8.2.2
   3'-phosphonato-5'-adenylyl sulfate(4-) + testosterone → H+ + adenosine 3',5'-bismonophosphate(4-) + testosterone sulfate  (cytoplasm)
   Genes: SULT1A3 or SULT2A1
   Evidence: PMID 1588921, 16399349

49. UDP-glucuronosyltransferase 1-10 precursor, microsomal, EC 2.4.1.17
   bilirubin(2-) + 2 UDP-alpha-D-glucuronate(3-) → bis(beta-glucosyluronate)bilirubin + 2 UDP(3-)  (endoplasmic reticulum)
   Genes: UGT1A1 or UGT1A10 or UGT1A3 or UGT1A4 or UGT1A5 or UGT1A6 or UGT1A7 or UGT1A8 or UGT1A9
   Evidence: PMID 15117964, 9295054

50. UDP-glucuronosyltransferase 1-10 precursor, microsomal, EC 2.4.1.17
   UDP-alpha-D-glucuronate(3-) + 3alpha-hydroxy-5beta-androstan-17-one → 3alpha-hydroxy-5beta-androstan-17-one 3-glucosiduronic acid + UDP(3-)  (endoplasmic reticulum)
   Genes: UGT1A10 or UGT1A8
   Evidence: PMID 15117964, 9295054

51. UDP-glucuronosyltransferase 1-10 precursor, microsomal, EC 2.4.1.17
   Estriol c + UDP-alpha-D-glucuronate(3-) → 16-Glucuronide-estriol + UDP(3-)  (endoplasmic reticulum)
   Genes: UGT1A10 or UGT1A8 or UGT2B4 or UGT2B28
   Evidence: PMID 11300766, 15117964, 8333863, 9295054

52. RE1096
   NADPH(4-) + dioxygen + 17alpha-hydroxyprogesterone → H2O + NADP(3-) + acetate + androst-4-ene-3,17-dione  (mitochondrion)
   Genes: CYP1B1 and POR
   Evidence: PMID 10049998, 7578007

53. RE1099, EC 3.1.6.2
   H2O + 17alpha-hydroxypregnenolone sulfate ⇌ H+ + sulfate + 17alpha-hydroxypregnenolone  (cytoplasm)
   Genes: STS
   Evidence: PMID 10049998, 1606923

54. 3 beta-hydroxysteroid dehydrogenase/delta 5-->4-isomerase type I, EC 5.3.3.1
   NAD(1-) + 17alpha-hydroxypregnenolone → H+ + NADH(2-) + 17alpha-hydroxyprogesterone  (cytoplasm)
   Genes: HSD3B1
   Evidence: PMID 12205101
   Note: Human 3betaHSD type1 recombinantly expressed in baculovirus, kinetic parameters determined using 17alpha-hydroxypregnenolone as substrate and isomerase activity quantified with dehydroepiandrosterone as substrate

55. RE1096
   dioxygen + NADPH(4-) + 17alpha-hydroxyprogesterone → H2O + NADP(3-) + acetate + androst-4-ene-3,17-dione  (cytoplasm)
   Evidence: PMID 10049998, 7578007

56. RE2766, EC 1.1.1.62
   NADP(3-) + testosterone ⇌ H+ + NADPH(4-) + androst-4-ene-3,17-dione  (cytoplasm)
   Genes: HSD17B3
   Evidence: PMID 10049998

57. aldo-keto reductase family 1, member C1 (chlordecone reductase; 3-alpha hydroxysteroid dehydrogenase, type I; dihydrodiol dehydrogenase 4), EC 1.3.1.20
   H+ + NADPH(4-) + progesterone → NADP(3-) + (20S)-20-hydroxypregn-4-en-3-one  (cytoplasm)
   Genes: AKR1C1
   Evidence: PMID 8486699

58. testicular 17-beta-hydroxysteroid dehydrogenase, EC 1.1.1.62
   H+ + NADPH(4-) + Estrone cytosol ⇌ NADP(3-) + 17beta-estradiol  (cytoplasm)
   Genes: HSD17B8 or HSD17B1
   Evidence: PMID 12943747
   Note: direct enzymatic rates quantified in human brain tissue

59. RE1134
   dioxygen + NADPH(4-) + 17alpha-hydroxypregnenolone → H2O + NADP(3-) + acetate + dehydroepiandrosterone  (cytoplasm)
   Evidence: PMID 10049998, 7578007

60. Dehydroepiandrosterone sulfotransferase, EC 2.8.2.2
   3'-phosphonato-5'-adenylyl sulfate(4-) + dehydroepiandrosterone → H+ + adenosine 3',5'-bismonophosphate(4-) + dehydroepiandrosterone sulfate(1-)  (cytoplasm)
   Genes: SULT1E1 or SULT1A3 or SULT2A1
   Evidence: PMID 11535246, 1588921

61. Steryl-sulfatase, EC 3.1.6.2
   H2O + dehydroepiandrosterone sulfate(1-) → H+ + dehydroepiandrosterone + sulfate  (cytoplasm)
   Genes: STS
   Evidence: PMID 2668275, 6957717

62. RE1100, EC 3.1.6.2
   H2O + cholesterol sulfate ⇌ H+ + cholesterol + sulfate  (cytoplasm)
   Genes: STS
   Evidence: PMID 10049998, 1606923

63. steroid sulfotransferase, EC 2.8.2.2
   3'-phosphonato-5'-adenylyl sulfate(4-) + cholesterol → H+ + adenosine 3',5'-bismonophosphate(4-) + cholesterol sulfate  (cytoplasm)
   Genes: SULT1A3 or SULT2B1
   Evidence: PMID 12145317, 9799594

64. RE1135, EC 3.1.6.2
   H2O + pregnenolone sulfate ⇌ H+ + sulfate + pregnenolone  (cytoplasm)
   Genes: STS
   Evidence: PMID 10049998, 1606923

65. 3 beta-hydroxysteroid dehydrogenase/delta 5-->4-isomerase type I, EC 5.3.3.1
   NAD(1-) + pregnenolone → H+ + NADH(2-) + progesterone  (cytoplasm)
   Genes: HSD3B1
   Evidence: PMID 16023337
   Note: progesterone prduction measured after the incubation of human granulosa cells with pregnenolone

66. steroid sulfotransferase, EC 2.8.2.2
   3'-phosphonato-5'-adenylyl sulfate(4-) + pregnenolone → H+ + adenosine 3',5'-bismonophosphate(4-) + pregnenolone sulfate  (cytoplasm)
   Genes: SULT1A3 or SULT2A1 or SULT2B1
   Evidence: PMID 12145317, 9799594

67. RE2768
   dioxygen + H+ + 2 NADPH(4-) + cortisol → 2 H2O + 2 NADP(3-) + acetate + 11beta-hydroxyandrost-4-ene-3,17-dione  (cytoplasm)
   Evidence: PMID 10049998

68. RE1099, EC 3.1.6.2
   H2O + 17alpha-hydroxypregnenolone sulfate ⇌ H+ + sulfate + 17alpha-hydroxypregnenolone  (Golgi apparatus)
   Genes: STS
   Evidence: PMID 10049998, 1606923

69. RE1100, EC 3.1.6.2
   H2O + cholesterol sulfate ⇌ H+ + cholesterol + sulfate  (Golgi apparatus)
   Genes: STS
   Evidence: PMID 10049998, 1606923
   Note: IT - fixed proton

70. RE1135, EC 3.1.6.2
   H2O + pregnenolone sulfate ⇌ H+ + sulfate + pregnenolone  (Golgi apparatus)
   Genes: STS
   Evidence: PMID 10049998, 1606923
   Note: IT - fixed proton

71. RE1099, EC 3.1.6.2
   H2O + 17alpha-hydroxypregnenolone sulfate ⇌ H+ + sulfate + 17alpha-hydroxypregnenolone  (lysosome)
   Genes: STS
   Evidence: PMID 10049998, 1606923

72. RE1100, EC 3.1.6.2
   H2O + cholesterol sulfate ⇌ H+ + sulfate + cholesterol  (lysosome)
   Genes: STS
   Evidence: PMID 10049998, 1606923
   Note: IT - fixed proton

73. RE1135, EC 3.1.6.2
   H2O + pregnenolone sulfate ⇌ H+ + sulfate + pregnenolone  (lysosome)
   Genes: STS
   Evidence: PMID 10049998, 1606923
   Note: IT - fixed proton

74. RE1134
   NADPH(4-) + dioxygen + 17alpha-hydroxypregnenolone → H2O + NADP(3-) + acetate + dehydroepiandrosterone  (mitochondrion)
   Genes: CYP1B1 and POR
   Evidence: PMID 10049998, 7578007

75. Estrogen sulfotransferase, EC 2.8.2.4
   3'-phosphonato-5'-adenylyl sulfate(4-) + Estrone cytosol → H+ + adenosine 3',5'-bismonophosphate(4-) + estrone 3-sulfate(1-)  (cytoplasm)
   Genes: SULT1E1 or SULT1A1 or SULT1A3
   Evidence: PMID 11535246, 8185618

76. Steryl-sulfatase, EC 3.1.6.2
   H2O + estrone 3-sulfate(1-) → H+ + Estrone cytosol + sulfate  (cytoplasm)
   Genes: STS
   Evidence: PMID 2668275, 6957717

Subsystem: Steroid metabolism